EC 6.4.1.3: propionyl-CoA carboxylase

Reaction catalysed:
- propanoyl-CoA + hydrogencarbonate + ATP = (S)-methylmalonyl-CoA + ADP + phosphate + H(+)
Other names: PCCase
Comments:
- Also carboxylates butanoyl-CoA and catalyzes transcarboxylation.
Class: Ligases (EC 6.-.-.-) > Forming carbon-carbon bonds (EC 6.4.-.-) > Forming carbon-carbon bonds (EC 6.4.1.-)
Rhea reactions: propanoyl-CoA + hydrogencarbonate + ATP = (S)-methylmalonyl-CoA + ADP + phosphate + H(+) (RHEA:23720)
Cofactors recorded on its proteins: biotin (9), Mg(2+) (9), Mn(2+) (9)
Pathways recorded on its proteins:
- Metabolic intermediate metabolism; propanoyl-CoA degradation; succinyl-CoA from propanoyl-CoA (21)

Swiss-Prot proteins (21 in 15 organisms):
- Bacillus subtilis (strain 168): yqjD (P54541)
- Bos taurus (Bovine): PCCB (Q2TBR0)
- Caenorhabditis briggsae: pcca-1 (Q612F5)
- Caenorhabditis elegans: pcca-1 (Q19842)
- Cereibacter sphaeroides (strain ATCC 17023 / DSM 158 / JCM 6121 / CCUG 31486 / LMG 2827 / NBRC 12203 / NCIMB 8253 / ATH 2.4.1.) (Rhodobacter sphaeroides): pccB (Q3J4E3)
- Haloferax mediterranei (strain ATCC 33500 / DSM 1411 / JCM 8866 / NBRC 14739 / NCIMB 2177 / R-4) (Halobacterium mediterranei): pccA (I3R7G3), pccB (I3R7F1), pccX (I3R7F2)
- Homo sapiens (Human): PCCA (P05165), PCCB (P05166)
- Mus musculus (Mouse): Pcca (Q91ZA3), Pccb (Q99MN9)
- Myxococcus xanthus: P81185
- Rattus norvegicus (Rat): Pcca (P14882), Pccb (P07633)
- Rhodococcus erythropolis (Arthrobacter picolinophilus): pccB (Q06101)
- Roseobacter denitrificans (strain ATCC 33942 / OCh 114) (Erythrobacter sp. (strain OCh 114)) (Roseobacter denitrificans): pccB (Q168G2)
- Ruegeria pomeroyi (strain ATCC 700808 / DSM 15171 / DSS-3) (Silicibacter pomeroyi): pccA (Q5LUF3)
- Saccharopolyspora erythraea (strain ATCC 11635 / DSM 40517 / JCM 4748 / NBRC 13426 / NCIMB 8594 / NRRL 2338): pccB (P53003)
- Sus scrofa (Pig): PCCA (P0DTA4), PCCB (P79384)
